Curated chemical-gene interactions, Comparative Toxicogenomics Database
Organism: Homo sapiens

The compound results in increased expression of protein mutant form:
- ATM (PMID 15498871)

Interactions in context:
- RNR1 gene mutant form affects the susceptibility to the compound (PMID 15722487)

Compound: Paromomycin (MeSH D010303)
